D-Fructose 1-phosphate = Dihydroxy-acetone phosphate + D-Glyceraldehyde ( Fructose and Mannose metabolism )

Organism: Homo sapiens
Source: INOH (Pathway Commons 12) MI0024746

Steps:

1. Lyase process
Reaction: D-Fructose 1-phosphate <=> Dihydroxy-acetone phosphate + D-Glyceraldehyde
Location: cell
Catalysed by: ALDOA | ALDOB | ALDOC

Members (3): ALDOA, ALDOB, ALDOC